One subsystem of iDPM21RW: Model of Dolosigranulum pigrum 83VPs KB5 (BioModels MODEL2012220003), a genome-scale metabolic model of Dolosigranulum pigrum: 9 reactions and 11 genes.

- ATP + Deoxyribose => 2-Deoxy-D-ribose 5-phosphate + ADP + H+ in the cytosol. Deoxyribokinase (EC 2.7.1.15), encoded by WP_112778836.1 or WP_143333585.1.
- 2-Deoxy-D-ribose 5-phosphate => Acetaldehyde + Glyceraldehyde 3-phosphate in the cytosol. Deoxyribose-phosphate aldolase (EC 4.1.2.4), encoded by WP_111950635.1.
- Glyceraldehyde 3-phosphate + Sedoheptulose 7-phosphate <=> D-Erythrose 4-phosphate + D-Fructose 6-phosphate in the cytosol. Transaldolase (EC 2.2.1.2), encoded by WP_112788900.1 or WP_143333124.1.
- D-Erythrose 4-phosphate + D-Xylulose 5-phosphate <=> D-Fructose 6-phosphate + Glyceraldehyde 3-phosphate in the cytosol. Transketolase (EC 2.2.1.1), encoded by WP_143333540.1.
- 2-Deoxy-D-ribose 1-phosphate <=> 2-Deoxy-D-ribose 5-phosphate in the cytosol. Phosphopentomutase 2 (deoxyribose) (EC 5.4.2.7), encoded by WP_143333559.1.
- ATP + (R)-Glycerate => D-Glycerate 2-phosphate + ADP + H+ in the cytosol. Glycerate kinase (EC 2.7.1.165, 2.7.1.31), encoded by WP_143333127.1.
- 6-phospho-D-glucono-1,5-lactone + H2O => 6-Phospho-D-gluconate + H+ in the cytosol. 6-phosphogluconolactonase (EC 3.1.1.31), encoded by WP_143333080.1.
- 6-Phospho-D-gluconate + NADP+ => CO2 + NADPH + D-Ribulose 5-phosphate in the cytosol. Phosphogluconate dehydrogenase (EC 1.1.1.351, 1.1.1.44), encoded by WP_143333478.1.
- D-Ribulose 5-phosphate <=> D-Xylulose 5-phosphate in the cytosol. Ribulose 5-phosphate 3-epimerase (EC 5.1.3.1), encoded by WP_143333289.1.

Subsystem: Pentose phosphate pathway - Dolosigranulum pigrum